One subsystem of Salb-GEM, a genome-scale metabolic model of Streptomyces albus J1074: 12 reactions and 19 genes.
The model file names no subsystems; reactions are grouped by the subsystem or pathway that their identifiers have in BiGG, VMH, KEGG or MetaCyc, so a group may be only a fragment of its pathway.

1. cob(I)yrinic acid a,c-diamide adenosyltransferase, EC 2.5.1.17
   ATP + Cob(I)yrinate a,c diamide + H+ → Adenosyl cobyrinate diamide + Inorganic triphosphate  (cytoplasm)
   Genes: XNR_1453 or XNR_4970
   Note: Included by getModelFromHomology

2. magnesium chelatase, EC 6.6.1.1
   ATP + H2O + magnesium + Protoporphyrin → ADP + 3 H+ + Mg-protoporphyrin + Phosphate  (cytoplasm)
   Genes: XNR_4971
   Note: Included by getModelFromHomology

3. precorrin-6A reductase, EC 1.3.1.54
   H+ + NADPH + Precorrin 6A → NADP+ + Precorrin 6B  (cytoplasm)
   Genes: XNR_4671
   Note: Included by getModelFromHomology

4. precorrin-6Y C5,15-methyltransferase (decarboxylating), EC 2.1.1.132
   2 S-Adenosyl-L-methionine + Precorrin 6B → 2 S-Adenosyl-L-homocysteine + CO2 + 2 H+ + Precorrin 8  (cytoplasm)
   Genes: XNR_5293
   Note: Included by getModelFromHomology

5. protochlorophyllide oxidoreductase, EC 1.3.1.33
   chlorophyllidea + NADP+ ⇌ H+ + NADPH + protochlorophyllidea  (cytoplasm)
   Genes: XNR_0646 or XNR_0883 or XNR_0949 or XNR_1292
   Note: Included by getModelFromHomology

6. uroporphyrinogen-III synthase, EC 4.2.1.75
   Hydroxymethylbilane → H2O + Uroporphyrinogen I  (cytoplasm)
   Genes: XNR_1849 or XNR_3533
   Note: Included by getModelFromHomology

7. Uroporphyrinogen decarboxylase, EC 4.1.1.37
   4 H+ + Uroporphyrinogen I → 4 CO2 + Coproporphyrinogen I  (cytoplasm)
   Genes: XNR_0762
   Note: Included by getModelFromHomology

8. ferroxidase, EC 1.16.3.1
   4 Fe2+ + 4 H+ + O2 → 2 H2O + 4 Fe3+  (cytoplasm)
   Genes: XNR_1107 and XNR_2610
   Note: Included from gap-filling with RAVEN

9. precorrin-3B C17-methyltransferase, EC 2.1.1.131
   S-Adenosyl-L-methionine + Precorrin 3B → S-Adenosyl-L-homocysteine + 3 H+ + Precorrin 4  (cytoplasm)
   Genes: XNR_4670 or XNR_4968
   Note: Included from gap-filling with RAVEN

10. precorrin-4 C11-methyltransferase, EC 2.1.1.133
   S-Adenosyl-L-methionine + Precorrin 4 → S-Adenosyl-L-homocysteine + H+ + Precorrin 5  (cytoplasm)
   Genes: XNR_4672
   Note: Included by getModelFromHomology

11. precorrin-2 C20-methyltransferase, EC 2.1.1.130
   S-Adenosyl-L-methionine + dihydrosirohydrochlorin → S-Adenosyl-L-homocysteine + H+ + Precorrin 3A  (cytoplasm)
   Genes: XNR_4670
   Note: Included from gap-filling with RAVEN

12. Fe(II):oxygen oxidoreductase;, EC 1.16.3.1
   4 Fe2+ + 4 H+ + O2 → 2 H2O + 4 Fe3+  (cytoplasm)
   Genes: XNR_4627 or XNR_4765
   Note: Additional reactions based on new genes from KEGG

Genes: XNR_1453, XNR_4970, XNR_4971, XNR_4672, XNR_4671, XNR_5293, XNR_0646, XNR_0883, XNR_0949, XNR_1292, XNR_1849, XNR_3533, XNR_0762, XNR_1107, XNR_2610, XNR_4670, XNR_4968, XNR_4627, XNR_4765

Subsystem: Porphyrin and chlorophyll metabolism